# 7-Methylthioheptyl glucosinolate
KEGG compound C17252

## Properties
  Formula: C15H29NO9S3
  Exact mass: 463.1004
  Mol weight: 463.59

## Reactions
  3'-Phosphoadenylyl sulfate + 7-Methylthioheptyl-desulfoglucosinolate <=> Adenosine 3',5'-bisphosphate + 7-Methylthioheptyl glucosinolate (R11887, EC 2.8.2.38)

## Pathways
  2-Oxocarboxylic acid metabolism (map01210)

## Classification
  Phytochemical compounds > Amino acid related compounds > Glucosinolates > Glucosinolates derived from methionine

## Cross-references
  PubChem: 96023659
  ChEBI: 80988
  NIKKAJI: J2.806.231A
